EC 1.4.1.18: lysine 6-dehydrogenase

Other names: L-lysine 6-dehydrogenase; L-lysine epsilon-dehydrogenase; LysDH
Class: Oxidoreductases (EC 1.-.-.-) > Acting on the CH-NH2 group of donors (EC 1.4.-.-) > With NAD(+) or NADP(+) as acceptor (EC 1.4.1.-)
Reaction catalysed:
- L-lysine + NAD(+) = L-1-piperideine-6-carboxylate + NH4(+) + NADH + 2 H(+)
Rhea reactions: L-lysine + NAD(+) = L-1-piperideine-6-carboxylate + NH4(+) + NADH + 2 H(+) (RHEA:12408); L-lysine + NADP(+) = L-1-piperideine-6-carboxylate + NH4(+) + NADPH + 2 H(+) (RHEA:64792); S-(2-aminoethyl)-L-cysteine + NAD(+) = (4S)-5,6-dihydro-4H-1,3-thiazine-4-carboxylate + NH4(+) + NADH + 2 H(+) (RHEA:64800)
Comments:
- Highly specific for L-lysine as substrate, although (S)-(2-aminoethyl)-L-cysteine can act as a substrate, but more slowly.
- While the enzyme from Agrobacterium tumefaciens can use only NAD(+), that from the thermophilic bacterium Geobacillus stearothermophilus can also use NADP(+), but more slowly.

Swiss-Prot proteins (1 in 1 organisms):
- Geobacillus stearothermophilus (Bacillus stearothermophilus): lysDH (Q9AJC6)
